Bordbar2011_TissueSpecific-Adipocyte_MetabolicNetwork (BioModels MODEL1111070000): Exchange and demand reactions
Organism: Homo sapiens
35 reactions.

Boundary reactions, blood, leaves the system: Acetate; L-Alanine; L-Arginine; L-Asparagine; L-Aspartate; L-Cysteine; Ethanol; L-Glutamine; L-Glutamate; Glycine; Glycerol; Bicarbonate; L-Lactate; L-Proline; L-Serine; L-Tyrosine.
Boundary reactions, blood, both ways: CO2; Fe2+; H+; H2O; Sodium; Ammonium; O2; Phosphate; Sulfite.
Boundary reactions, blood, enters the system: D-Glucose; L-Histidine; L-Isoleucine; L-Leucine; L-Lysine; L-Methionine; L-Phenylalanine; L-Threonine; L-Tryptophan; L-Valine.